MYOG (Homo sapiens): relations recorded in Comparative Toxicogenomics Database
This database curates links between chemicals and genes. Its gene-to-gene pairs are inferred by rule, often only because both genes are linked to the same chemical, so the cited papers may not show a direct effect.

MYOG has its expression controlled by ESR2 [PMID 20404318]; TRPA1 [PMID 30074247].
MYOG has its state changed by CXCL8 [PMID 25435355, 28238931]; HSPA1A [PMID 25435355, 31730894].
MYOG is affected by 17beta-estradiol [PMID 20404318]; 17beta-hydroxy-5alpha-androstan-3-one [PMID 17440010]; CGP 52608 [PMID 28238834]; Cannabidivarin [PMID 30074247]; alpha-naphthoflavone [PMID 24431215]; benzo[a]pyrene [PMID 24431215, 25435355, 27901495, 35427736]; benzo[a]pyrene diol epoxide I [PMID 24431215]; bisphenol A [PMID 28505145, 31601247]; boric acid [PMID 25637568]; cadmium atom [PMID 35301059]; cannabidiol [PMID 30074247]; carmustine [PMID 15980968]; fulvestrant [PMID 24431215]; tebuconazole [PMID 30458266]; toluene [PMID 26717081]; valproic acid [PMID 29154799].
MYOG is in a complex with RORA.